Organism: Lacticaseibacillus paracasei (strain ATCC 334 / BCRC 17002 / CCUG 31169 / CIP 107868 / KCTC 3260 / NRRL B-441) (Lactobacillus paracasei)

Sub-pathway: acetyl-CoA from acetate
Step 1 of 2: Acetate kinase, gene ackA (LSEI_0166), UniProt Q03CP2, EC 2.7.2.1
  acetate + ATP = acetyl phosphate + ADP [RHEA:11352]
  Cofactors: Mg(2+), Mn(2+)
  Location: Cytoplasm
  Evidence for the pathway: by sequence model

Pathway: acetyl-CoA biosynthesis (metabolic intermediate biosynthesis) in Lacticaseibacillus paracasei (strain ATCC 334 / BCRC 17002 / CCUG 31169 / CIP 107868 / KCTC 3260 / NRRL B-441) (Lactobacillus paracasei).
